Text mining of the figure suggests these Homo sapiens genes: CHUK, NFKBIA, IKBKB, MAVS, TLR3, RELB, RELA, IFNB1, NFKB1, IKBKG, REL, NFKB2

Caption: Model showing that nsp4 suppresses the NF-κB signaling pathway by mediating the cleavage of NEMO, leading to the downregulation of IFN-β expression.
Paper: Porcine Reproductive and Respiratory Syndrome Virus Nonstructural Protein 4 Antagonizes Beta Interferon Expression by Targeting the NF-κB Essential Modulator. Chen Huang, et al. J Virol. 2014 Sep;88(18):10934-10945. PMC4178863, F9
Pathway figure: Model showing that nsp4 suppresses the NFKB signaling pathway by mediating the cleavage of NEMO, leading to the downregulation of IFNB expression
